References for The 10 TMS Uncharacterized DUF2776 (DUF2776) Family (TC 9.B.245)
============================================================

Anderson, M.A., M.D. Mann, M.A. Evans, and R.L. Sparks-Thissen. (2017). The inner membrane protein YhiM is necessary for Escherichia coli growth at high temperatures and low osmolarity. Arch. Microbiol. 199: 171-175.